Organism: Mus musculus
Source: miRTarBase
Content: experimentally tested microRNA to target interactions; genes are those of the organism named

Weak evidence from HITS-CLIP聽, PMID 24038734 (1):
Wars1

microRNA: hsa-miR-6089
